Methandriol
KEGG compound C14493
Also called: Protandren; 17alpha-Methylandrost-5-ene-3beta,17beta-diol

[Properties]
- Formula: C20H32O2
- Exact mass: 304.2402
- Mol weight: 304.47

[Classification]
- Lipids > ST  Sterol lipids > ST02 Steroids > ST0202 C19 steroids (androgens) and derivatives

[Comment]
- Same as: D08196

[Cross-references]
- CAS: 521-10-8
- PubChem: 17395493
- ChEBI: 34834
- LIPIDMAPS: LMST02020012
- NIKKAJI: J6.609E
